MNXR151224: reaction in the MetaNetX namespace

Reaction: nitrite (MNXM107) [side 1] + 6 e(-) (MNXM861) [side 2] = NH4(+) (MNXM729302) [side 1] + 2 H2O (WATER) [side 1]
Not balanced or not checked. Transport between compartments.
Compounds:
- nitrite (MNXM107; chebi:16301), NO2, charge -1, SMILES O=N[O-]
- e(-) (MNXM861; chebi:10545)
- NH4(+) (MNXM729302; chebi:28938), H4N, charge 1, SMILES [H][N+]([H])([H])[H]
- H2O (WATER; mnx:WATER), H2O, charge 0, SMILES [H]O[H]

The same reaction in each source database:
- MetaCyc RXN0-6954: nitrite [outside] + 8 H+ [outside] + 6 E- [inside] => 2 H2O [outside] + ammonium [outside]
